LRRC57 (Homo sapiens): relations recorded in Comparative Toxicogenomics Database

LRRC57 is affected by aflatoxin B1 [PMID 22100608, 27153756]; all-trans-retinoic acid [PMID 23724009]; benzo[a]pyrene [PMID 30157460]; cisplatin [PMID 27594783]; cyclosporin A [PMID 25562108]; doxorubicin [PMID 29803840]; ethyl methanesulfonate [PMID 23649840]; formaldehyde [PMID 23649840]; methyl methanesulfonate [PMID 23649840]; testosterone [PMID 33359661]; urethane [PMID 28818685]; valproic acid [PMID 19136453, 23179753].